(E)-4-hydroxy-3-methylbut-2-enyl-diphosphate synthase (flavodoxin)
EC 1.17.7.3
Class: Oxidoreductases > Acting on CH or CH2 groups > With an iron-sulfur protein as acceptor
Systematic name: (E)-4-hydroxy-3-methylbut-2-en-1-yl-diphosphate:oxidized flavodoxin oxidoreductase
Also called: 4-hydroxy-3-methylbut-2-en-1-yl diphosphate synthase (ambiguous); (E)-4-hydroxy-3-methylbut-2-en-1-yl-diphosphate:protein-disulfide oxidoreductase (hydrating) (incorrect); (E)-4-hydroxy-3-methylbut-2-enyl diphosphate synthase (ambiguous); ispG (gene name)

[Reaction]
* (E)-4-hydroxy-3-methylbut-2-en-1-yl diphosphate + H2O + oxidized flavodoxin = 2-C-methyl-D-erythritol 2,4-cyclodiphosphate + reduced flavodoxin

[Reactions in KEGG]
* 1-Hydroxy-2-methyl-2-butenyl 4-diphosphate + H2O + Oxidized flavodoxin <=> 2-C-Methyl-D-erythritol 2,4-cyclodiphosphate + Reduced flavodoxin (R10859)

[Substrates]
* (E)-4-hydroxy-3-methylbut-2-en-1-yl diphosphate; H2O; oxidized flavodoxin

[Products]
* 2-C-methyl-D-erythritol 2,4-cyclodiphosphate; reduced flavodoxin

[Pathways]
* Terpenoid backbone biosynthesis (map00900)
* Metabolic pathways (map01100)
* Biosynthesis of secondary metabolites (map01110)

[Comment]
* A bacterial iron-sulfur protein that contains a [4Fe-4S] cluster. Forms part of an alternative non-mevalonate pathway for isoprenoid biosynthesis that is found in most bacteria [2]. Plants and cyanobacteria have a similar enzyme that utilizes ferredoxin rather than flavodoxin (cf. EC 1.17.7.1).

[Orthologs]
* (E)-4-hydroxy-3-methylbut-2-enyl-diphosphate synthase (gcpE, ispG, K03526): Arabidopsis HDS; E. coli ispG

[History]
* EC 1.17.7.3 created 2014

[References]
* Hecht S et al. Studies on the nonmevalonate pathway to terpenes: the role of the GcpE (IspG) protein. Proc Natl Acad Sci U S A 98:14837-42 (2001) PMID:11752431
* Zepeck F et al. Biosynthesis of isoprenoids. purification and properties of IspG protein from Escherichia coli. J Org Chem 70:9168-74 (2005) PMID:16268586
* Puan KJ et al. fldA is an essential gene required in the 2-C-methyl-D-erythritol 4-phosphate pathway for isoprenoid biosynthesis. FEBS Lett 579:3802-6 (2005) PMID:15978585
